iCstr1116FB23 (BioModels MODEL2304270004): Microbial metabolism in diverse environments
Organism: Corynebacterium striatum
112 reactions and 122 genes.

1. 3-hydroxycinnamate hydroxylase, EC 1.14.13.127
   3-hydroxycinnamic acid + H+ + Nicotinamide adenine dinucleotide - reduced + O2 -> 2,3-dihydroxicinnamic acid + H2O + Nicotinamide adenine dinucleotide  (default)
   Genes: I6I73_08035

2. 2,3-dihydroxycinnamate 1,2-dioxygenase, EC 1.13.11.16
   2,3-dihydroxicinnamic acid + O2 -> H+ + 2-hydroxy-6-ketononatrienedioate  (default)

3. Aldehyde dehydrogenase  formaldehyde  NAD, EC 1.2.1.46
   Formaldehyde + H2O + Nicotinamide adenine dinucleotide -> Formate + 2 H+ + Nicotinamide adenine dinucleotide - reduced  (default)
   Genes: I6I73_06405 or I6I73_02120

4. Formate dehydrogenase, EC 1.2.1.2
   Formate + Nicotinamide adenine dinucleotide -> CO2 + Nicotinamide adenine dinucleotide - reduced  (default)
   Genes: I6I73_05560 or (I6I73_02900 and I6I73_02905)

5. Formate-tetrahydrofolate ligase, EC 6.3.4.3
   ATP + Formate + 5,6,7,8-Tetrahydrofolate -> 10-Formyltetrahydrofolate + ADP + Phosphate  (default)
   Genes: I6I73_01405

6. Methenyltetrahydrofolate cyclohydrolase, EC 1.5.1.15, 3.5.4.9
   H2O + 5,10-Methenyltetrahydrofolate <-> 10-Formyltetrahydrofolate + H+  (default)
   Genes: I6I73_01405 or I6I73_05095

7. Aldehyde dehydrogenase (phenylacetaldehyde, NAD), EC 1.2.1.39, 1.2.1.5
   H2O + Nicotinamide adenine dinucleotide + Phenylacetaldehyde <-> 2 H+ + Nicotinamide adenine dinucleotide - reduced + Phenylacetic acid  (default)
   Genes: I6I73_09120

8. Phenylacetate-CoA ligase, EC 6.2.1.30
   ATP + Coenzyme A + Phenylacetic acid -> AMP + Phenylacetyl-CoA + Diphosphate  (default)
   Genes: I6I73_08370

9. Allantoate amidinohydrolase  reversible, EC 3.5.3.4
   Allantoate + H2O <-> (-)-Ureidoglycolate + Urea  (default)

10. Allophanate hydrolase, EC 3.5.1.54
   Allophanate + H2O + 3 H+ -> 2 CO2 + 2 Ammonium  (default)
   Genes: I6I73_04545

11. Aspartate kinase, EC 2.7.2.4
   L-Aspartate + ATP <-> 4-Phospho-L-aspartate + ADP  (default)
   Genes: I6I73_06695

12. Aspartate-semialdehyde dehydrogenase, EC 1.2.1.11
   L-Aspartate 4-semialdehyde + Nicotinamide adenine dinucleotide phosphate + Phosphate <-> 4-Phospho-L-aspartate + H+ + Nicotinamide adenine dinucleotide phosphate - reduced  (default)
   Genes: I6I73_06690

13. Cyanide sulfurtransferase, EC 2.8.1.1
   Hydrogen cyanide + Thiosulfate -> 2 H+ + Sulfite + Thiocyanate  (default)
   Genes: I6I73_09175 or I6I73_09415 or I6I73_04800

14. Dihydroxyacetone kinase, EC 2.7.1.29
   ATP + Dihydroxyacetone -> ADP + Dihydroxyacetone phosphate + H+  (default)
   Genes: I6I73_11195

15. Fructose-bisphosphate aldolase, EC 4.1.2.13
   D-Fructose 1,6-bisphosphate <-> Dihydroxyacetone phosphate + Glyceraldehyde 3-phosphate  (default)
   Genes: I6I73_09200

16. Methylglyoxal synthase, EC 4.2.3.3
   Dihydroxyacetone phosphate -> Methylglyoxal + Phosphate  (default)
   Genes: none (spontaneous)

17. Triose-phosphate isomerase, EC 5.3.1.1
   Dihydroxyacetone phosphate <-> Glyceraldehyde 3-phosphate  (default)
   Genes: I6I73_01675

18. Glyceraldehyde-3-phosphate dehydrogenase, EC 1.2.1.12, 1.2.1.59
   Glyceraldehyde 3-phosphate + Nicotinamide adenine dinucleotide + Phosphate <-> 3-Phospho-D-glyceroyl phosphate + H+ + Nicotinamide adenine dinucleotide - reduced  (default)
   Genes: I6I73_01685 or I6I73_03280

19. Phosphoglycerate kinase, EC 2.7.2.3
   3-Phospho-D-glycerate + ATP <-> 3-Phospho-D-glyceroyl phosphate + ADP  (default)
   Genes: I6I73_01680

20. Transaldolase, EC 2.2.1.2
   Glyceraldehyde 3-phosphate + Sedoheptulose 7-phosphate <-> D-Erythrose 4-phosphate + D-Fructose 6-phosphate  (default)
   Genes: I6I73_01650

21. Transketolase, EC 2.2.1.1
   D-Erythrose 4-phosphate + D-Xylulose 5-phosphate <-> D-Fructose 6-phosphate + Glyceraldehyde 3-phosphate  (default)
   Genes: I6I73_01645

22. 3 4 dihydroxyphenylacetate 2 3 dioxygenase, EC 1.13.11.15
   3-4-Dihydroxyphenylacetate + O2 -> 2-Hydroxy-5-carboxymethylmuconate-Semialdehyde + H+  (default)

23. 4 carboxy 2 hydroxymuconate 6 semialdehyde dehydrogenase, EC 1.1.1.312, 1.2.1.60
   2-Hydroxy-5-carboxymethylmuconate-Semialdehyde + H2O + Nicotinamide adenine dinucleotide -> 5-Carboxymethyl-2-hydroxymuconate + 2 H+ + Nicotinamide adenine dinucleotide - reduced  (default)
   Genes: I6I73_08055

24. 5 carboxymethyl 2 hydroxymuconate delta isomerase, EC 5.3.3.10
   5-Carboxymethyl-2-hydroxymuconate -> 5-Carboxy-2-oxohept-3-enedioate  (default)

25. Fumarase, EC 4.2.1.2
   Fumarate + H2O <-> L-Malate  (default)
   Genes: I6I73_03025

26. Malate dehydrogenase, EC 1.1.1.299, 1.1.1.37
   L-Malate + Nicotinamide adenine dinucleotide <-> H+ + Nicotinamide adenine dinucleotide - reduced + Oxaloacetate  (default)
   Genes: I6I73_08205 or I6I73_10645

27. Aspartate transaminase, EC 2.6.1.1
   2-Oxoglutarate + L-Aspartate <-> L-Glutamate + Oxaloacetate  (default)
   Genes: I6I73_09020

28. L-alanine transaminase, EC 2.6.1.2
   2-Oxoglutarate + L-Alanine <-> L-Glutamate + Pyruvate  (default)
   Genes: I6I73_02805

29. 5-aminopentanoate:2-oxoglutarate aminotransferase, EC 2.6.1.48
   5-Aminopentanoate + 2-Oxoglutarate <-> L-Glutamate + 5-Oxopentanoate  (default)

30. Glutamine synthetase, EC 6.3.1.2
   ATP + L-Glutamate + Ammonium -> ADP + L-Glutamine + H+ + Phosphate  (default)
   Genes: I6I73_11335 or I6I73_11400

31. Glutamate dehydrogenase (NADP), EC 1.4.1.13, 1.4.1.3, 1.4.1.4
   L-Glutamate + H2O + Nicotinamide adenine dinucleotide phosphate <-> 2-Oxoglutarate + H+ + Nicotinamide adenine dinucleotide phosphate - reduced + Ammonium  (default)
   Genes: I6I73_11925

32. 4-aminobutyrate transaminase, EC 2.6.1.19
   4-Aminobutanoate + 2-Oxoglutarate -> L-Glutamate + Succinic semialdehyde  (default)
   Genes: I6I73_04375

33. Glutamyl-tRNA synthetase, EC 6.1.1.17, 6.1.1.24
   ATP + L-Glutamate + TRNA (Glu) -> AMP + L-Glutamyl-tRNA(Glu) + Diphosphate  (default)
   Genes: I6I73_06815 or I6I73_01955

34. Glutamyl-tRNA reductase, EC 1.2.1.70
   L-Glutamyl-tRNA(Glu) + H+ + Nicotinamide adenine dinucleotide phosphate - reduced -> L-Glutamate 1-semialdehyde + Nicotinamide adenine dinucleotide phosphate + TRNA (Glu)  (default)
   Genes: I6I73_06115

35. Glutamate-1-semialdehyde aminotransferase, EC 5.4.3.8
   L-Glutamate 1-semialdehyde <-> 5-Amino-4-oxopentanoate  (default)
   Genes: I6I73_06035

36. Porphobilinogen synthase, EC 4.2.1.24
   2 5-Amino-4-oxopentanoate -> 2 H2O + H+ + Porphobilinogen  (default)
   Genes: I6I73_06100

37. Hydroxymethylbilane synthase, EC 2.5.1.61, 4.3.1.8
   H2O + 4 Porphobilinogen -> Hydroxymethylbilane + 4 Ammonium  (default)
   Genes: I6I73_06110

38. Uroporphyrinogen-III synthase, EC 4.2.1.75
   Hydroxymethylbilane -> H2O + Uroporphyrinogen III  (default)
   Genes: I6I73_06105

39. Uroporphyrinogen methyltransferase, EC 2.1.1.107
   2 S-Adenosyl-L-methionine + Uroporphyrinogen III -> 2 S-Adenosyl-L-homocysteine + Dihydrosirohydrochlorin + H+  (default)
   Genes: I6I73_04250

40. Sirohydrochlorin dehydrogenase (NAD), EC 1.3.1.76
   Dihydrosirohydrochlorin + Nicotinamide adenine dinucleotide -> 2 H+ + Nicotinamide adenine dinucleotide - reduced + Sirohydrochlorin  (default)
   Genes: I6I73_04250

41. Phosphoserine transaminase, EC 2.6.1.52
   3-Phosphohydroxypyruvate + L-Glutamate -> 2-Oxoglutarate + O-Phospho-L-serine  (default)
   Genes: I6I73_03835

42. Isocitrate dehydrogenase (NADP), EC 1.1.1.42
   Isocitrate + Nicotinamide adenine dinucleotide phosphate <-> 2-Oxoglutarate + CO2 + Nicotinamide adenine dinucleotide phosphate - reduced  (default)
   Genes: I6I73_04995 or I6I73_04970

43. Succinyldiaminopimelate transaminase, EC 2.6.1.17
   2-Oxoglutarate + N-Succinyl-LL-2,6-diaminoheptanedioate <-> L-Glutamate + N-Succinyl-2-L-amino-6-oxoheptanedioate  (default)
   Genes: I6I73_01030 or I6I73_02805 or I6I73_03905

44. Phosphoserine phosphatase (L-serine), EC 3.1.3.3
   H2O + O-Phospho-L-serine -> Phosphate + L-Serine  (default)
   Genes: I6I73_01545 or (I6I73_07645 and I6I73_06125 and I6I73_10030)

45. Glycine hydroxymethyltransferase, reversible, EC 2.1.2.1
   L-Serine + 5,6,7,8-Tetrahydrofolate <-> Glycine + H2O + 5,10-Methylenetetrahydrofolate  (default)
   Genes: I6I73_03085

46. Methylenetetrahydrofolate dehydrogenase (NADP), EC 1.5.1.5
   5,10-Methylenetetrahydrofolate + Nicotinamide adenine dinucleotide phosphate <-> 5,10-Methenyltetrahydrofolate + Nicotinamide adenine dinucleotide phosphate - reduced  (default)
   Genes: I6I73_05095

47. 5,10-methylenetetrahydrofolate reductase (NADH), EC 1.5.1.20
   H+ + 5,10-Methylenetetrahydrofolate + Nicotinamide adenine dinucleotide - reduced -> 5-Methyltetrahydrofolate + Nicotinamide adenine dinucleotide  (default)
   Genes: I6I73_07725

48. 5 10 methylenetetrahydrofolatereductase  NADPH, EC 1.5.1.20
   H+ + 5,10-Methylenetetrahydrofolate + Nicotinamide adenine dinucleotide phosphate - reduced -> 5-Methyltetrahydrofolate + Nicotinamide adenine dinucleotide phosphate  (default)
   Genes: I6I73_07725

49. Serine O-acetyltransferase, EC 2.3.1.30
   Acetyl-CoA + L-Serine <-> O-Acetyl-L-serine + Coenzyme A  (default)
   Genes: I6I73_09895

50. Cysteine synthase, EC 2.5.1.47, 2.5.1.65
   O-Acetyl-L-serine + Hydrogen sulfide -> Acetate + L-Cysteine  (default)
   Genes: I6I73_09900

51. Acetate kinase, EC 2.7.2.1, 2.7.2.15
   Acetate + ATP <-> Acetyl phosphate + ADP  (default)
   Genes: I6I73_09255

52. Phosphotransacetylase, EC 2.3.1.8
   Acetyl-CoA + Phosphate <-> Acetyl phosphate + Coenzyme A  (default)
   Genes: I6I73_09250

53. Succinyl-CoA:acetate CoA transferase, EC 2.8.3.18
   Acetate + Succinyl-CoA <-> Acetyl-CoA + Succinate  (default)
   Genes: I6I73_09850

54. Acetyl-CoA C-acetyltransferase, EC 2.3.1.9
   2 Acetyl-CoA <-> Acetoacetyl-CoA + Coenzyme A  (default)
   Genes: I6I73_08325 or I6I73_03375 or I6I73_04590

55. 3-hydroxyacyl-CoA dehydrogenase (acetoacetyl-CoA), EC 1.1.1.35
   Acetoacetyl-CoA + H+ + Nicotinamide adenine dinucleotide - reduced <-> (S)-3-Hydroxybutanoyl-CoA + Nicotinamide adenine dinucleotide  (default)
   Genes: I6I73_08315 or I6I73_03340

56. 3-hydroxyacyl-CoA dehydratase (3-hydroxybutanoyl-CoA), EC 4.2.1.150, 4.2.1.17, 4.2.1.55
   (S)-3-Hydroxybutanoyl-CoA <-> Crotonoyl-CoA + H2O  (default)
   Genes: I6I73_08330 or I6I73_03365

57. 3-hydroxyacyl-CoA dehydrogenase (acetoacetyl-CoA), EC 1.1.1.35
   (S)-3-Hydroxybutanoyl-CoA + Nicotinamide adenine dinucleotide -> Acetoacetyl-CoA + H+ + Nicotinamide adenine dinucleotide - reduced  (default)
   Genes: I6I73_08315 or I6I73_03340

58. Acetyl-CoA carboxylase, EC 6.4.1.2
   Acetyl-CoA + ATP + Bicarbonate -> ADP + H+ + Malonyl CoA + Phosphate  (default)
   Genes: I6I73_04550 or I6I73_04805

59. Citrate synthase, EC 2.3.3.1, 2.3.3.16, 2.3.3.3
   Acetyl-CoA + H2O + Oxaloacetate -> Citrate + Coenzyme A + H+  (default)
   Genes: I6I73_03830

60. Succinyl-CoA synthetase (ADP-forming), EC 6.2.1.5
   ATP + Coenzyme A + Succinate <-> ADP + Phosphate + Succinyl-CoA  (default)
   Genes: I6I73_09850 or (I6I73_07785 and I6I73_07790)

61. Succinyl-coA reductase (NADPH), EC 1.2.1.76
   H+ + Nicotinamide adenine dinucleotide phosphate - reduced + Succinyl-CoA <-> Coenzyme A + Nicotinamide adenine dinucleotide phosphate + Succinic semialdehyde  (default)
   Genes: I6I73_08075

62. Succinate-semialdehyde dehydrogenase (NAD), EC 1.2.1.16, 1.2.1.24
   H2O + Nicotinamide adenine dinucleotide + Succinic semialdehyde -> 2 H+ + Nicotinamide adenine dinucleotide - reduced + Succinate  (default)
   Genes: I6I73_08075 or I6I73_02965 or I6I73_04360 or I6I73_04370

63. Succinate-semialdehyde dehydrogenase (NADP), EC 1.2.1.16, 1.2.1.79
   H2O + Nicotinamide adenine dinucleotide phosphate + Succinic semialdehyde -> 2 H+ + Nicotinamide adenine dinucleotide phosphate - reduced + Succinate  (default)
   Genes: I6I73_08075 or I6I73_02965 or I6I73_04360 or I6I73_04370

64. Tetrahydrodipicolinate succinylase, EC 2.3.1.117
   H2O + Succinyl-CoA + 2,3,4,5-Tetrahydrodipicolinate -> Coenzyme A + N-Succinyl-2-L-amino-6-oxoheptanedioate  (default)
   Genes: I6I73_02780

65. Glutarate-semialdehyde:NAD+ oxidoreductase, EC 1.2.1.20
   H2O + Nicotinamide adenine dinucleotide + 5-Oxopentanoate <-> Glutarate + 2 H+ + Nicotinamide adenine dinucleotide - reduced  (default)
   Genes: I6I73_08075 or I6I73_04360

66. L-lactate dehydrogenase, EC 1.1.1.27
   L-Lactate + Nicotinamide adenine dinucleotide <-> H+ + Nicotinamide adenine dinucleotide - reduced + Pyruvate  (default)
   Genes: I6I73_08675

67. Pyruvate carboxylase, EC 6.4.1.1
   ATP + Bicarbonate + Pyruvate -> ADP + H+ + Oxaloacetate + Phosphate  (default)
   Genes: I6I73_04815

68. Phosphoenolpyruvate carboxykinase (GTP), EC 4.1.1.32
   GTP + Oxaloacetate -> CO2 + GDP + Phosphoenolpyruvate  (default)
   Genes: I6I73_08905

69. Enolase, EC 4.2.1.11
   D-Glycerate 2-phosphate <-> H2O + Phosphoenolpyruvate  (default)
   Genes: I6I73_03165

70. Phosphoenolpyruvate carboxylase, EC 4.1.1.31
   CO2 + H2O + Phosphoenolpyruvate -> H+ + Oxaloacetate + Phosphate  (default)
   Genes: I6I73_05020

71. Pyruvate kinase, EC 2.7.1.40
   ADP + H+ + Phosphoenolpyruvate -> ATP + Pyruvate  (default)
   Genes: I6I73_11895

72. Pyruvate dehydrogenase, EC 1.2.1.51, 1.2.4.1, 1.8.1.4, 2.3.1.12
   Coenzyme A + Nicotinamide adenine dinucleotide + Pyruvate -> Acetyl-CoA + CO2 + Nicotinamide adenine dinucleotide - reduced  (default)
   Genes: (I6I73_11260 and I6I73_11445) or (I6I73_06365 and I6I73_11260 and I6I73_11445)

73. Pyruvate formate lyase, EC 2.3.1.54
   Coenzyme A + Pyruvate -> Acetyl-CoA + Formate  (default)
   Genes: I6I73_10115 or I6I73_10125 or (I6I73_10115 and I6I73_10125)

74. Glycolaldehyde dehydrogenase, EC 1.2.1.21
   Glycolaldehyde + H2O + Nicotinamide adenine dinucleotide -> Glycolate + 2 H+ + Nicotinamide adenine dinucleotide - reduced  (default)
   Genes: I6I73_09120

75. Glycolate oxidase, EC 1.1.3.15
   Glycolate + O2 -> Glyoxylate + Hydrogen peroxide  (default)
   Genes: I6I73_02640

76. Glycolate dehydrogenase (NAD), EC 1.1.1.26, 1.1.1.29, 1.1.1.79
   Glyoxylate + H+ + Nicotinamide adenine dinucleotide - reduced -> Glycolate + Nicotinamide adenine dinucleotide  (default)
   Genes: I6I73_10755 or I6I73_06050

77. Glycolate dehydrogenase (NADP), EC 1.1.1.79
   Glyoxylate + H+ + Nicotinamide adenine dinucleotide phosphate - reduced -> Glycolate + Nicotinamide adenine dinucleotide phosphate  (default)
   Genes: I6I73_10755

78. Gluconokinase, EC 2.7.1.12
   ATP + D-Gluconate <-> 6-Phospho-D-gluconate + ADP + H+  (default)

79. Phosphogluconate dehydrogenase, EC 1.1.1.351, 1.1.1.44
   6-Phospho-D-gluconate + Nicotinamide adenine dinucleotide phosphate -> CO2 + Nicotinamide adenine dinucleotide phosphate - reduced + D-Ribulose 5-phosphate  (default)
   Genes: I6I73_01250

80. Ribulose 5-phosphate 3-epimerase, EC 5.1.3.1
   D-Ribulose 5-phosphate <-> D-Xylulose 5-phosphate  (default)
   Genes: I6I73_01735

81. 3-hydroxyadipyl-CoA dehydrogenase (NAD+), EC 1.1.1.157, 1.1.1.35
   (3S)-3-Hydroxyadipyl-CoA + Nicotinamide adenine dinucleotide <-> H+ + Nicotinamide adenine dinucleotide - reduced + 3-Oxoadipyl-CoA  (default)

82. 3-oxoadipyl-CoA thiolase, EC 2.3.1.16, 2.3.1.174
   Coenzyme A + 3-Oxoadipyl-CoA -> Acetyl-CoA + Succinyl-CoA  (default)
   Genes: I6I73_08325

83. 4-hydroxy-2-oxopentanoate aldolase, EC 4.1.2.n4, 4.1.3.39
   4-Hydroxy-2-oxopentanoate -> Acetaldehyde + Pyruvate  (default)

84. Alcohol dehydrogenase  reverse rxn  acetaldehyde   ethanol, EC 1.1.1.1, 1.1.1.71
   Acetaldehyde + H+ + Nicotinamide adenine dinucleotide - reduced <-> Ethanol + Nicotinamide adenine dinucleotide  (default)
   Genes: I6I73_00335 or I6I73_02120 or I6I73_03205

85. Alcohol dehydrogenase (ethanol), EC 1.1.1.1, 1.1.1.71
   Ethanol + Nicotinamide adenine dinucleotide <-> Acetaldehyde + H+ + Nicotinamide adenine dinucleotide - reduced  (default)
   Genes: I6I73_03205

86. Alcohol dehydrogenase (ethanol, NADP), EC 1.1.1.1, 1.1.1.184, 1.1.1.2, 1.1.1.21, 1.1.1.71
   Ethanol + Nicotinamide adenine dinucleotide phosphate <-> Acetaldehyde + H+ + Nicotinamide adenine dinucleotide phosphate - reduced  (default)
   Genes: I6I73_02120

87. Aldehyde dehydrogenase (acetaldehyde, NAD), EC 1.2.1.3, 1.2.1.5
   Acetaldehyde + H2O + Nicotinamide adenine dinucleotide -> Acetate + 2 H+ + Nicotinamide adenine dinucleotide - reduced  (default)
   Genes: I6I73_08100 or I6I73_09120

88. Aldehyde dehydrogenase (acetaldehyde, NADP), EC 1.2.1.-, 1.2.1.4, 1.2.1.5
   Acetaldehyde + H2O + Nicotinamide adenine dinucleotide phosphate -> Acetate + 2 H+ + Nicotinamide adenine dinucleotide phosphate - reduced  (default)
   Genes: I6I73_08100 or I6I73_09120

89. Hydroxypyruvate reductase (NADH), EC 1.1.1.26, 1.1.1.29, 1.1.1.81
   H+ + Hydroxypyruvate + Nicotinamide adenine dinucleotide - reduced -> (R)-Glycerate + Nicotinamide adenine dinucleotide  (default)
   Genes: I6I73_10755

90. Glycerate kinase, EC 2.7.1.165, 2.7.1.31
   ATP + (R)-Glycerate -> D-Glycerate 2-phosphate + ADP + H+  (default)
   Genes: I6I73_11920

91. Phosphoglycerate mutase, EC 5.4.2.1, 5.4.2.11, 5.4.2.12
   D-Glycerate 2-phosphate <-> 3-Phospho-D-glycerate  (default)
   Genes: I6I73_08710 or I6I73_10795 or I6I73_06030 or I6I73_06170

92. Phosphoglycerate dehydrogenase, EC 1.1.1.95
   3-Phospho-D-glycerate + Nicotinamide adenine dinucleotide -> 3-Phosphohydroxypyruvate + H+ + Nicotinamide adenine dinucleotide - reduced  (default)
   Genes: I6I73_10755 or I6I73_02030

93. Homoserine dehydrogenase (NADPH), EC 1.1.1.3
   L-Homoserine + Nicotinamide adenine dinucleotide phosphate <-> L-Aspartate 4-semialdehyde + H+ + Nicotinamide adenine dinucleotide phosphate - reduced  (default)
   Genes: I6I73_02485

94. Homoserine kinase, EC 2.7.1.39
   ATP + L-Homoserine -> ADP + H+ + O-Phospho-L-homoserine  (default)
   Genes: I6I73_02480

95. Threonine synthase, EC 4.2.3.1
   H2O + O-Phospho-L-homoserine -> Phosphate + L-Threonine  (default)
   Genes: I6I73_11370

96. Threonine aldolase, EC 4.1.2.48, 4.1.2.5
   L-Threonine -> Acetaldehyde + Glycine  (default)
   Genes: I6I73_05235

97. Lactaldehyde dehydrogenase, EC 1.2.1.22
   H2O + L-Lactaldehyde + Nicotinamide adenine dinucleotide -> 2 H+ + L-Lactate + Nicotinamide adenine dinucleotide - reduced  (default)
   Genes: I6I73_09120

98. 2-oxo-hept-3-ene-1,7-dioate hydratase, EC 4.2.1.-
   2-Oxohept-3-ene-1,7-dioate + H2O -> 2,4-Dihydroxyhept-2-enedioate  (default)
   Genes: I6I73_08065

99. 2,4-dihydroxyhept-2-ene-1,7-dioic acid aldolase, EC 4.1.2.52
   2,4-Dihydroxyhept-2-enedioate -> Pyruvate + Succinic semialdehyde  (default)
   Genes: I6I73_08070

100. Propanoyl-CoA:NADP+ 2-oxidoreductase, EC 1.3.1.-, 1.3.1.84
   Nicotinamide adenine dinucleotide phosphate + Propanoyl-CoA <-> H+ + Nicotinamide adenine dinucleotide phosphate - reduced + Propenoyl-CoA  (default)
   Genes: I6I73_08385

101. 6-phosphogluconolactonase, EC 3.1.1.31
   6-phospho-D-glucono-1,5-lactone + H2O -> 6-Phospho-D-gluconate + H+  (default)
   Genes: I6I73_01665

102. Propionyl-CoA carboxylase, EC 6.4.1.3
   ATP + Bicarbonate + Propanoyl-CoA -> ADP + H+ + (S)-Methylmalonyl-CoA + Phosphate  (default)
   Genes: I6I73_04760 and I6I73_04805

103. Sulfate adenylyltransferase, EC 2.7.7.4
   ATP + H+ + Sulfate -> Adenosine 5'-phosphosulfate + Diphosphate  (default)
   Genes: I6I73_09055 and I6I73_09060

104. Adenylyl-sulfate kinase, EC 2.7.1.25
   Adenosine 5'-phosphosulfate + ATP -> ADP + H+ + 3'-Phosphoadenylyl sulfate  (default)
   Genes: I6I73_09060

105. 3'-Phospho-5'-adenylyl sulfate 3'-phosphohydrolase, EC 3.1.3.7
   H2O + 3'-Phosphoadenylyl sulfate -> Adenosine 5'-phosphosulfate + Phosphate  (default)
   Genes: I6I73_03750

106. Phosphoadenylyl-sulfate reductase (thioredoxin), EC 1.8.4.8
   3'-Phosphoadenylyl sulfate + Reduced thioredoxin -> 2 H+ + Adenosine 3',5'-bisphosphate + Sulfite + Oxidized thioredoxin  (default)
   Genes: I6I73_07905 or I6I73_08535 or I6I73_09050

107. Succinyl-diaminopimelate desuccinylase, EC 3.5.1.18
   H2O + N-Succinyl-LL-2,6-diaminoheptanedioate -> LL-2,6-Diaminoheptanedioate + Succinate  (default)
   Genes: I6I73_07310 or I6I73_02770

108. Diaminopimelate epimerase, EC 5.1.1.7
   LL-2,6-Diaminoheptanedioate <-> Meso-2,6-Diaminoheptanedioate  (default)
   Genes: I6I73_00140

109. Diaminopimelate decarboxylase, EC 4.1.1.20
   Meso-2,6-Diaminoheptanedioate + H+ -> CO2 + L-Lysine  (default)
   Genes: I6I73_02490

110. Lysine decarboxylase, EC 4.1.1.18
   H+ + L-Lysine -> 1,5-Diaminopentane + CO2  (default)
   Genes: I6I73_02765

111. Pyridoxine oxidase, EC 1.1.3.12, 1.4.3.5
   O2 + Pyridoxine -> Hydrogen peroxide + Pyridoxal  (default)
   Genes: I6I73_08080

112. Pyridoxine:NADP+ 4-oxidoreductase, EC 1.1.1.65
   H+ + Nicotinamide adenine dinucleotide phosphate - reduced + Pyridoxal -> Nicotinamide adenine dinucleotide phosphate + Pyridoxine  (default)
   Genes: I6I73_06290

Genes: I6I73_08035, I6I73_08325, I6I73_04375, I6I73_03375, I6I73_04590, I6I73_04550, I6I73_04805, I6I73_09255, I6I73_09060, I6I73_02805, I6I73_00335, I6I73_02120, I6I73_03205, I6I73_06405, I6I73_09120, I6I73_08100, I6I73_04545, I6I73_06690, I6I73_06695, I6I73_09020, I6I73_03750, I6I73_08055, I6I73_03830, I6I73_09175, I6I73_09415, I6I73_04800, I6I73_09900, I6I73_02490, I6I73_00140, I6I73_11195, I6I73_08070, I6I73_08330, I6I73_03365, I6I73_03165, I6I73_09200, I6I73_05560, I6I73_02900, I6I73_02905, I6I73_01405, I6I73_03025, I6I73_06035, I6I73_01685, I6I73_03280, I6I73_03085, I6I73_11335, I6I73_11400, I6I73_11925, I6I73_06115, I6I73_06815, I6I73_01955, I6I73_11920, I6I73_10755, I6I73_06050, I6I73_02640, I6I73_01250, I6I73_08315, I6I73_03340, I6I73_06110, I6I73_02485, I6I73_02480, I6I73_04995, I6I73_04970, I6I73_08675, I6I73_02765, I6I73_08205, I6I73_10645, I6I73_05095, I6I73_07725, I6I73_08065, I6I73_08075, I6I73_04360, I6I73_08370, I6I73_07905, I6I73_08535, I6I73_09050, I6I73_04815, I6I73_08385, I6I73_11260, I6I73_11445, I6I73_06365, I6I73_08905, I6I73_10115, I6I73_10125, I6I73_02030, I6I73_01680, I6I73_01665, I6I73_08710, I6I73_10795, I6I73_06030, I6I73_06170, I6I73_06100, I6I73_05020, I6I73_04760, I6I73_03835, I6I73_01545, I6I73_07645, I6I73_06125, I6I73_10030, I6I73_09250, I6I73_08080, I6I73_06290, I6I73_11895, I6I73_01735, I6I73_09055, I6I73_07310, I6I73_02770, I6I73_01030, I6I73_03905, I6I73_09895, I6I73_04250, I6I73_02965, I6I73_04370, I6I73_09850, I6I73_07785, I6I73_07790, I6I73_01650, I6I73_02780, I6I73_05235, I6I73_11370, I6I73_01645, I6I73_01675, I6I73_06105